Equation: precorrin-8X + 3 H(+) = hydrogenobyrinate
Left side:
- precorrin-8X [precorrin-8X(7−)]: CHEBI:58581; formula C45H53N4O14, charge -7; SMILES CC1=C(CCC(=O)[O-])C2=N[C@@]1(C)CC1=N/C(=C(/C)C3=N[C@@](C)([C@@H]4N=C(C2C)[C@](C)(CCC(=O)[O-])[C@H]4CC(=O)[O-])[C@@](C)(CC(=O)[O-])[C@@H]3CCC(=O)[O-])[C@@](C)(CC(=O)[O-])[C@@H]1CCC(=O)[O-]
- 3 x H(+) [hydron]: CHEBI:15378; formula H, charge 1; SMILES [H+]
Right side:
- hydrogenobyrinate [hydrogenobyrinate(4−)]: CHEBI:77873; formula C45H56N4O14, charge -4; SMILES C/C1=C2/[NH+]=C(/C=C3\[NH+]=C(/C(C)=C4\N[C@@](C)([C@@H]5[NH+]=C1[C@](C)(CCC(=O)[O-])[C@H]5CC(=O)[O-])[C@@](C)(CC(=O)[O-])[C@@H]4CCC(=O)[O-])[C@@](C)(CC(=O)[O-])[C@@H]3CCC(=O)[O-])C(C)(C)[C@@H]2CCC(=O)[O-]
Reaction SMILES (left to right): CC1=C(CCC(=O)[O-])C2=N[C@@]1(C)CC1=N/C(=C(C)\C3=N\[C@@](C)([C@@H]4N=C(C2C)[C@](C)(CCC(=O)[O-])[C@H]4CC(=O)[O-])[C@@](C)(CC(=O)[O-])[C@@H]3CCC(=O)[O-])[C@@](C)(CC(=O)[O-])[C@@H]1CCC(=O)[O-].[H+].[H+].[H+]>>C/C1=C2/[NH+]=C(/C=C3\[NH+]=C(/C(C)=C4\N[C@@](C)([C@@H]5[NH+]=C1[C@](C)(CCC(=O)[O-])[C@H]5CC(=O)[O-])[C@@](C)(CC(=O)[O-])[C@@H]4CCC(=O)[O-])[C@@](C)(CC(=O)[O-])[C@@H]3CCC(=O)[O-])C(C)(C)[C@@H]2CCC(=O)[O-]
Status: approved, chemically balanced.

Enzymes curated in Swiss-Prot (5 proteins, 5 organisms):
- Sinorhizobium sp: cobH (P21638; experimental; PMID:1732194)
- Mycobacterium bovis (strain ATCC BAA-935 / AF2122/97): cobH (P63840)
- Mycobacterium tuberculosis (strain ATCC 25618 / H37Rv): cobH (P9WP87)
- Mycobacterium tuberculosis (strain CDC 1551 / Oshkosh): cobH (P9WP86)
- Pseudomonas aeruginosa (strain ATCC 15692 / DSM 22644 / CIP 104116 / JCM 14847 / LMG 12228 / 1C / PRS 101 / PAO1): cobH (Q9HZU2)

Literature: PMID:11470433, PMID:1732194, PMID:2211521

Enzyme classification: EC 5.4.99.61, precorrin-8X methylmutase
Gene Ontology function: GO:0016993 precorrin-8X methylmutase activity
Cross-references: M-CSA M0193; MetaCyc 5.4.1.2-RXN; KEGG R05177
Rhea entry RHEA:22512.
